MNXR161815: Phospholipid: diacylglycerol acyltransferase (18:1(9Z)/16:1(9Z)/16:1(9Z))

Reaction: Phosphatidylethanolamine(18:1(9Z)/16:1(9Z)) (MNXM1093877) + 1,2-Diacyl-sn-glycerol (1-(9Z)-octadecenoyl,2-(9Z)-hexadecenoyl, 18:1(9Z)/16:1(9Z)) (MNXM147343) = Triacylglycerol (18:1(9Z)/16:1(9Z)/16:1(9Z)) (MNXM1094216) + 1-Oleoylglycerophosphoethanolamine (Delta 9) (MNXM9584)
Not balanced or not checked.
Compounds:
- Phosphatidylethanolamine(18:1(9Z)/16:1(9Z)) (MNXM1093877; biggM:pe1819Z1619Z)
- 1,2-Diacyl-sn-glycerol (1-(9Z)-octadecenoyl,2-(9Z)-hexadecenoyl, 18:1(9Z)/16:1(9Z)) (MNXM147343; biggM:12dgr1819Z1619Z)
- Triacylglycerol (18:1(9Z)/16:1(9Z)/16:1(9Z)) (MNXM1094216; biggM:tag1819Z1619Z1619Z)
- 1-Oleoylglycerophosphoethanolamine (Delta 9) (MNXM9584; biggM:peole_hs), C23H46NO7P, charge 0, SMILES CCCCCCCC/C=C/CCCCCCCC(=O)OCC(O)COP(=O)(O)OCCN

The same reaction in each source database:
- BiGG PLDAGAT_OLE_HDE_HDE_PE_13_c (Phospholipid: diacylglycerol acyltransferase (18:1(9Z)/16:1(9Z)/16:1(9Z))): 1-Acyl-sn-glycero-3-phosphoethanolamine (n-C18:1) + Triacylglycerol (18:1(9Z)/16:1(9Z)/16:1(9Z)) = 1,2-Diacyl-sn-glycerol (1-(9Z)-octadecenoyl,2-(9Z)-hexadecenoyl, 18:1(9Z)/16:1(9Z)) + Phosphatidylethanolamine(18:1(9Z)/16:1(9Z))
